# two-component system, chemotaxis family, protein-glutamate methylesterase/glutaminase
KEGG ortholog K03412
Symbol: cheB
EC: 3.1.1.61, 3.5.1.44

Pathways
  Two-component system (map02020)
  Bacterial chemotaxis (map02030)

Functional classification
  KEGG Orthology (KO) > Brite Hierarchies > Protein families: signaling and cellular processes > Two-component system
  KEGG Orthology (KO) > Brite Hierarchies > Protein families: signaling and cellular processes > Bacterial motility proteins
  Enzymes > 3. Hydrolases > 3.1  Acting on ester bonds > 3.1.1  Carboxylic-ester hydrolases > 3.1.1.61  protein-glutamate methylesterase
  Enzymes > 3. Hydrolases > 3.5  Acting on carbon-nitrogen bonds, other than peptide bonds > 3.5.1  In linear amides > 3.5.1.44  protein-glutamine glutaminase
  Two-component system > CheA family > CheA-CheYBV (chemotaxis)
  Bacterial motility proteins > Flagellar system > Chemotaxis proteins > Two component system proteins

Genes in model organisms
  Escherichia coli K-12 MG1655: cheB
  Bacillus subtilis subsp. subtilis 168: cheB
  Pseudomonas aeruginosa PAO1: PA0173, PA1459

Cross-references
  COG: COG2201
  GO: 0008984 0050568

References
  Kirsch ML et al. Chemotactic methylesterase promotes adaptation to high concentrations of attractant in Bacillus subtilis. J Biol Chem 268:18610-6 (1993) PMID:8395512
  Stock JB and Koshland DE Jr. A protein methylesterase involved in bacterial sensing. Proc Natl Acad Sci U S A 75:3659-63 (1978) PMID:358191
  Kehry MR et al. Enzymatic deamidation of methyl-accepting chemotaxis proteins in Escherichia coli catalyzed by the cheB gene product. Proc Natl Acad Sci U S A 80:3599-603 (1983) PMID:6304723
